2-nitrofluorene
Danio rerio, Comparative Toxicogenomics Database, MeSH C019499

2-nitrofluorene results in increased expression of protein:
- cyp1a (PMID 29094189)

Interactions in context:
- 2-nitrofluorene binds to and results in increased activity of AHR1A protein (PMID 28186253)
- 2-nitrofluorene binds to and results in increased activity of AHR1B protein (PMID 28186253)
- 2-nitrofluorene binds to and results in increased activity of AHR2 protein (PMID 28186253)

Effects on cell and tissue processes:
- 2-nitrofluorene affects chemosensory behavior, in Embryo, Nonmammalian (PMID 29094189)
- [2-nitrofluorene affects larval behavior] which affects chemosensory behavior (PMID 29094189)
- 2-nitrofluorene affects larval behavior (PMID 29094189)
- [2-nitrofluorene affects larval behavior] which affects optomotor response (PMID 29094189)
- 2-nitrofluorene affects optomotor response, in Embryo, Nonmammalian (PMID 29094189)
